Lactoferrin (gene LF, UniProt B9VPZ5, BMDBP01942, locus 22q24)

Organism: Bos taurus
Type: enzyme
General function: Involved in ferric iron binding

Associated metabolites
Iron